Pdgfb
Organism: Rattus norvegicus
Protein name: Platelet-derived growth factor subunit B (Fragment)

Receptors in cell-cell communication lists:
Lrp1 (Prolow-density lipoprotein receptor-related protein 1): listed by ConnectomeDB2025; inferred from the human pair; PMID 11854294
Pdgfra (Platelet-derived growth factor receptor alpha): listed by ConnectomeDB2025; inferred from the human pair; PMID 2544881
Pdgfrb (Platelet-derived growth factor receptor beta): listed by ConnectomeDB2025; PMID 11903042